F
Organism: Homo sapiens
Source: CancerGeneCensus, mutation type

Members (6):
CDKN1B, CHEK2, ITGAV, MAP3K13, ROBO2, ZMYM3